2-polyprenyl-6-hydroxyphenol methylase
Rhea reaction RHEA:44592

Enzyme classification: EC 2.1.1.222, 2-polyprenyl-6-hydroxyphenol methylase
Equation: 3-(all-trans-heptaprenyl)benzene-1,2-diol + S-adenosyl-L-methionine = 2-methoxy-6-(all-trans-heptaprenyl)phenol + S-adenosyl-L-homocysteine + H(+)
Left side:
- 3-(all-trans-heptaprenyl)benzene-1,2-diol: CHEBI:84516; formula C41H62O2, charge 0; SMILES CC(C)=CCC/C(C)=C/CC/C(C)=C/CC/C(C)=C/CC/C(C)=C/CC/C(C)=C/CC/C(C)=C/Cc1cccc(O)c1O
- S-adenosyl-L-methionine [S-adenosyl-L-methionine zwitterion]: CHEBI:59789; formula C15H23N6O5S, charge 1; SMILES C[S+](CC[C@H]([NH3+])C(=O)[O-])C[C@H]1O[C@@H](n2cnc3c(N)ncnc32)[C@H](O)[C@@H]1O
Right side:
- 2-methoxy-6-(all-trans-heptaprenyl)phenol: CHEBI:84521; formula C42H64O2, charge 0; SMILES COc1cccc(C/C=C(\C)CC/C=C(\C)CC/C=C(\C)CC/C=C(\C)CC/C=C(\C)CC/C=C(\C)CCC=C(C)C)c1O
- S-adenosyl-L-homocysteine [S-adenosyl-L-homocysteine zwitterion]: CHEBI:57856; formula C14H20N6O5S, charge 0; SMILES Nc1ncnc2c1ncn2[C@@H]1O[C@H](CSCC[C@H]([NH3+])C(=O)[O-])[C@@H](O)[C@H]1O
- H(+) [hydron]: CHEBI:15378; formula H, charge 1; SMILES [H+]
Reaction SMILES (left to right): CC(C)=CCC/C(C)=C/CC/C(C)=C/CC/C(C)=C/CC/C(C)=C/CC/C(C)=C/CC/C(C)=C/CC1=CC=CC(O)=C1O.C[S+](CC[C@H]([NH3+])C(=O)[O-])C[C@H]1O[C@@H](N2C=NC3=C2N=CN=C3N)[C@H](O)[C@@H]1O>>COC1=C(O)C(C/C=C(\C)CC/C=C(\C)CC/C=C(\C)CC/C=C(\C)CC/C=C(\C)CC/C=C(\C)CCC=C(C)C)=CC=C1.NC1=NC=NC2=C1N=CN2[C@@H]1O[C@H](CSCC[C@H]([NH3+])C(=O)[O-])[C@@H](O)[C@H]1O.[H+]
Status: approved, chemically balanced.
Gene Ontology function: GO:0102208 2-polyprenyl-6-hydroxyphenol methylase activity
Cross-references: MetaCyc RXN-9225
Specific form of: a 3-(all-trans-polyprenyl)benzene-1,2-diol + S-adenosyl-L-methionine = a 2-methoxy-6-(all-trans-polyprenyl)phenol + S-adenosyl-L-homocysteine + H(+) (RHEA:31411)
